GLIS2 (GLIS family zinc finger 2)
Homo sapiens, PhosphoSitePlus regulatory sites

Protein type: C2H2-type zinc finger protein
UniProt: Q9BZE0

Modified sites with a known effect (1):
- S245 phosphorylation: PTCSKSFsRLENLKI | domain zf-C2H2 | function: molecular association, regulation; activity, inhibited | process: transcription, inhibited | other binding: DNA (disrupted) | PMID 21127075
